Reaction: Acids (MNXM491038) [side 1] = Acids (MNXM491038) [side 2]
Mass and charge balanced. Transport between compartments.
Compounds:
- Acids (MNXM491038; seedM:cpd22296), CHO2*, charge 0, SMILES [*]C(=O)O[H]

The same reaction in each source database:
- ModelSEED: Acids [outside] = Acids [inside]

Names: TRANS-RXNAVI-26408.ce

Source identifiers: ModelSEED rxn29345
MetaNetX MNXR178687
